Curated chemical-gene interactions, Comparative Toxicogenomics Database
Organism: Rattus norvegicus

The compound results in increased activity of protein alternative form:
- Nr1i3 (PMID 21778469)

Compound: 6-(4-chlorophenyl)imidazo(2,1-b)(1,3)thiazole-5-carbaldehyde O-(3,4-dichlorobenzyl)oxime (MeSH C475093)
